Organism: Lactobacillus sakei subsp. sakei 23K
Source: RegPrecise 3
Regulator type: RNA regulatory element
Size: 3 genes in 1 operons
Method: comparative genomics reconstruction; positions are relative to the first gene's start codon

Regulated operons:
Operon infC-rpmI-rplT
  Element: AGAAATAAAGCAGAA... at -189 (score 57.7)
  infC (LSA1398): Translation initiation factor 3
  rpmI (LSA1397): LSU ribosomal protein L35p
  rplT (LSA1396): LSU ribosomal protein L20p

Regulon: L20_leader regulon
Biological process: Ribosome biogenesis
Regulator family: RF00558
Regulog: L20_leader - Lactobacillaceae
